Reaction: Formate + Formamidopyrimidine nucleoside triphosphate <-> 2,5-Diaminopyrimidine nucleoside triphosphate (SABIO-RK)